NAD(+) biosynthesis in Shigella boydii serotype 18 (strain CDC 3083-94 / BS512)

Class: Cofactor biosynthesis

Sub-pathway: nicotinate D-ribonucleotide from nicotinate
Step 1 of 1: Nicotinate phosphoribosyltransferase, gene pncB (SbBS512_E2387), UniProt B2TUE4, EC 6.3.4.21
  5-phospho-alpha-D-ribose 1-diphosphate + nicotinate + ATP + H2O = nicotinate beta-D-ribonucleotide + ADP + phosphate + diphosphate [RHEA:36163]
  Function: Catalyzes the synthesis of beta-nicotinate D-ribonucleotide from nicotinate and 5-phospho-D-ribose 1-phosphate at the expense of ATP.
  Evidence for the pathway: by sequence model

Sub-pathway: deamido-NAD(+) from nicotinate D-ribonucleotide
Step 1 of 1: Probable nicotinate-nucleotide adenylyltransferase, gene nadD (SbBS512_E0612), UniProt B2TU80, EC 2.7.7.18
  nicotinate beta-D-ribonucleotide + ATP + H(+) = deamido-NAD(+) + diphosphate [RHEA:22860]
  Function: Catalyzes the reversible adenylation of nicotinate mononucleotide (NaMN) to nicotinic acid adenine dinucleotide (NaAD).
  Evidence for the pathway: by sequence model

Sub-pathway: NAD(+) from deamido-NAD(+) (ammonia route)
Step 1 of 1: NH(3)-dependent NAD(+) synthetase, gene nadE (SbBS512_E1984), UniProt B2U3C0, EC 6.3.1.5
  deamido-NAD(+) + NH4(+) + ATP = AMP + diphosphate + NAD(+) + H(+) [RHEA:21188]
  Function: Catalyzes the ATP-dependent amidation of deamido-NAD to form NAD. Uses ammonia as a nitrogen source.
  Evidence for the pathway: by sequence model

Sub-pathway: quinolinate from iminoaspartate
Step 1 of 1: Quinolinate synthase, gene nadA (SbBS512_E0671), UniProt B2TUY1, EC 2.5.1.72
  iminosuccinate + dihydroxyacetone phosphate => quinolinate + phosphate + 2 H2O + H(+) [RHEA:25888]
  Cofactors: [4Fe-4S] cluster
  Location: Cytoplasm
  Function: Catalyzes the condensation of iminoaspartate with dihydroxyacetone phosphate to form quinolinate.
  Evidence for the pathway: by sequence model
